RPO41 (SGD:S000001858)
Organism: Saccharomyces cerevisiae S288C
Type: Gene Ontology causal activity model

Annotated activities:
- RPO41 has DNA-directed RNA polymerase activity [PMID 26184436, PMID 3517858]
- RPO41 acts in mitochondrial transcription [PMID 3517858]
- RPO41 acts in DNA replication, synthesis of primer [PMID 26184436]
Other statements:
- RPO41 (located in cytoplasm) [PMID 22842922]
- RPO41 (located in mitochondrial matrix) [PMID 3517858]
- RPO41 (located in mitochondrial nucleoid) [PMID 15692048]
- RPO41 (located in mitochondrion) [PMID 16823961]
- RPO41 (part of mitochondrial DNA-directed RNA polymerase complex) [PMID 7929382]